Microbial Technologies Employed for Biodegradation of Neonicotinoids in the Agroecosystem
Microbial Technologies Employed for Biodegradation of Neonicotinoids in the Agroecosystem. Sajjad Ahmad, et al. Front Microbiol. 2021;12:759439. PMC8675359, F4

Microbial metabolic pathway of acetamiprid and their intermediate products.
